# Ran-binding protein 9 (gene RANBP9, UniProt Q96S59, HMDBP08519, locus 6p23); also called BPM-L, BPM90, Ran-binding protein M, RanBP7, RanBP9, RanBPM

Organism: Homo sapiens
Location: Nucleus; Cytoplasm
General function: Cell cycle control, cell division, chromosome partitioning
Specific function: May act as an adapter protein to couple membrane receptors to intracellular signaling pathways. May be involved in signaling of ITGB2/LFA-1 and other integrins. Enhances HGF-MET signaling by recruiting Sos and activating the Ras pathway. Involved in activation of androgen and glucocorticoid receptor in the presence of their cognate hormones. Stabilizes TP73 isoform Alpha, probably by inhibiting its ubiquitination, and increases its proapoptotic activity. Inhibits the kinase activity of DYRK1A and DYRK1B. Inhibits FMR1 binding to RNA
Domains: LisH (PF08513), SPRY (PF00622), RanBPM_CRA (PF10607)

## Associated metabolites
Guanosine triphosphate

## References
PMID 14574404, PMID 15489334, PMID 19608861, PMID 17525332, PMID 14500717, PMID 12147692, PMID 14684163, PMID 14511641, PMID 12361945, PMID 12684061, PMID 14722085, PMID 11470507, PMID 9817760, PMID 12220523, PMID 12084015, PMID 12421467, PMID 12559565, PMID 15381419, PMID 15558019